Complex: Ccd1-Dvl2 complex
Species: Mus musculus
Database: CORUM
Description: The authors showed that Ccd1\u00b7Dvl complex formation is required for Ccd1 inhibition of Dvl-mediated JNK activation.
Functions: JNK cascade
Purification: anti tag coimmunoprecipitation
Reference: PMID 15262978

Subunits (2):
- Dvl2 (dishevelled segment polarity protein 2): Segment polarity protein dishevelled homolog DVL-2
- Dixdc1 (DIX domain containing 1): Dixin
